Argininosuccinic Aciduria
Source: PathBank, through Pathway Commons. Organism: Homo sapiens.
Pathway Commons derived these pairs by rule from the database's reactions. Any PMIDs belong to those reactions, and may not test the pair.

Binary relations derived from the pathway's reactions:
- ARG1 catalyses a step that precedes the step catalysed by SLC25A15 [PMID 1008818, 2241902, 2515788, 7649538, 10369256, 12807890 and 3 more].
- ASL catalyses a step that precedes the step catalysed by ARG1 [PMID 1008818, 2241902, 2263616, 2515788, 3463959, 6784763 and 5 more].
- ASS1 catalyses a step that precedes the step catalysed by ASL [PMID 518841, 2263616, 6766737, 6784763, 9256435, 17496144 and 3 more].
- CPS1 catalyses a step that precedes the step catalysed by OTC [PMID 893420, 3782067, 6249820, 6372096, 7248316, 10347186 and 3 more].
- GLS2 catalyses a step that precedes the step catalysed by CPS1 [PMID 3214421, 6249820, 10620514, 11015561]; GLUD1 [PMID 429360, 3214421, 10620514, 11015561, 11903050, 12054821]; GOT2 [PMID 3214421, 4052435, 10620514, 11015561, 26902786, 31422819]; GPT2 [PMID 11863375, 17267261]; GPT [PMID 1931970, 17267261].
- GLUD1 catalyses a step that precedes the step catalysed by CPS1, GPT, GPT2; GOT2 [PMID 429360, 4052435, 11903050, 12054821, 26902786, 31422819].
- GOT2 catalyses a step that precedes the step catalysed by ASS1; GLUD1 [PMID 429360, 4052435, 11903050, 12054821, 26902786, 31422819]; GPT2 [PMID 4052435, 11863375, 17442055, 19360321, 21998747, 26902786 and 1 more]; GPT [PMID 1931970, 17442055, 21998747]; SLC25A12 [PMID 754189, 1973834, 3346220, 4052435, 6930651, 10369257 and 14 more].
- GPT catalyses a step that precedes the step catalysed by GLUD1; GOT2 [PMID 1931970, 17442055, 21998747]; SLC1A4 [PMID 11863375, 14530974].
- GPT2 catalyses a step that precedes the step catalysed by GLUD1; GOT2 [PMID 4052435, 11863375, 17442055, 19360321, 21998747, 26902786 and 1 more]; SLC1A4 [PMID 11863375, 14530974].
- OTC catalyses a step that precedes the step catalysed by SLC25A15 [PMID 6372096, 10369256, 11237854, 12538786, 12807890, 12948741 and 1 more].
- SLC1A4 catalyses a step that precedes the step catalysed by GLS2; GPT2 [PMID 11824937, 11863375, 14502423, 14530974]; GPT [PMID 1931970, 11824937, 11863375, 14502423, 14530974].
- SLC25A12 catalyses a step that precedes the step catalysed by GLUD1; GOT2 [PMID 754189, 1973834, 3346220, 4052435, 6930651, 10369257 and 11 more]; GPT, GPT2 [PMID 11863375, 14598172].
- SLC25A15 catalyses a step that precedes the step catalysed by ASS1 [PMID 518841, 10369256, 12807890, 12948741, 17496144, 18263583 and 2 more]; OTC [PMID 6372096, 10369256, 11237854, 12538786, 12807890, 12948741 and 1 more].
- water is consumed under control of CPS1, GLS2, GLUD1.
- Each of ATP, ammonia, carbon dioxide is consumed under control of CPS1.
- (N(omega)-L-arginino)succinic acid is consumed under control of ASL.
- Each of L-ornithine, carbamoyl phosphate is consumed under control of OTC.
- NAD(+) is consumed under control of GLUD1.
- L-glutamic acid is consumed under control of GLUD1, GOT2, GPT, GPT2.
- L-citrulline is consumed under control of ASS1.
- L-arginine is consumed under control of ARG1.
- L-alanine is consumed under control of GPT, GPT2 [PMID 11863375].
- L-aspartic acid is consumed under control of ASS1, GOT2.
- L-glutamine is consumed under control of GLS2.
- oxaloacetic acid is consumed under control of GOT2.
- 2-oxoglutaric acid is consumed under control of GOT2, GPT, GPT2.
- pyruvic acid is consumed under control of GPT, GPT2.
- water is used to produce 2-oxoglutaric acid, ADP, L-glutamic acid, NADH, ammonia, carbamoyl phosphate, phosphoric acid.
- Each of ATP, ammonia, carbon dioxide is used to produce ADP, carbamoyl phosphate, phosphoric acid.
- (N(omega)-L-arginino)succinic acid is used to produce L-arginine, fumaric acid.
- Each of L-ornithine, carbamoyl phosphate is used to produce L-citrulline.
- NAD(+) is used to produce 2-oxoglutaric acid, NADH, ammonia.
- L-glutamic acid is used to produce 2-oxoglutaric acid, L-alanine, L-aspartic acid, NADH, ammonia.
- L-citrulline is used to produce (N(omega)-L-arginino)succinic acid, adenosine 5'-monophosphate.
- L-arginine is used to produce L-ornithine, urea.
- L-alanine is used to produce L-glutamic acid, pyruvic acid.
- L-aspartic acid is used to produce (N(omega)-L-arginino)succinic acid, L-glutamic acid, adenosine 5'-monophosphate, oxaloacetic acid.
- L-glutamine is used to produce L-glutamic acid, ammonia.
- oxaloacetic acid is used to produce 2-oxoglutaric acid, L-aspartic acid.
- 2-oxoglutaric acid is used to produce L-glutamic acid, oxaloacetic acid, pyruvic acid.
- pyruvic acid is used to produce 2-oxoglutaric acid, L-alanine.
- ARG1 controls production of L-ornithine; urea [PMID 1008818, 2241902, 2515788, 7649538, 16141327].
- ASL controls production of L-arginine, fumaric acid.
- ASS1 controls production of (N(omega)-L-arginino)succinic acid, adenosine 5'-monophosphate.
- CPS1 controls production of ADP, carbamoyl phosphate, phosphoric acid.
- GLS2 controls production of L-glutamic acid; ammonia [PMID 17267261].
- GLUD1 controls production of 2-oxoglutaric acid, NADH, ammonia.
- GOT2 controls production of 2-oxoglutaric acid, L-aspartic acid, L-glutamic acid, oxaloacetic acid.
- Each of GPT, GPT2 controls production of 2-oxoglutaric acid, L-glutamic acid, pyruvic acid; L-alanine [PMID 11863375].
- OTC controls production of L-citrulline [PMID 6372096, 12538786].
- water reacts with ATP, L-glutamic acid, L-glutamine, NAD(+), ammonia; carbon dioxide [PMID 7011879, 7574487, 7672338, 10677517, 10938543, 11101628 and 10 more].
- ATP reacts with ammonia, carbon dioxide.
- L-ornithine reacts with carbamoyl phosphate.
- NAD(+) reacts with L-glutamic acid.
- L-glutamic acid reacts with oxaloacetic acid, pyruvic acid.
- ammonia reacts with carbon dioxide.
- L-citrulline reacts with L-aspartic acid.
- Each of L-alanine, L-aspartic acid reacts with 2-oxoglutaric acid.
- SLC1A4 controls transport of the chemical L-alanine [PMID 14502423, 14530974].
- SLC1A5 controls transport of the chemical L-glutamine [PMID 14530974].
- SLC25A12 controls transport of the chemical L-aspartic acid, L-glutamic acid.
- SLC25A15 controls transport of the chemical L-ornithine; L-citrulline [PMID 14598172].

Genes (14): ARG1, ASL, ASS1, CPS1, GLS2, GLUD1, GOT2, GPT, GPT2, OTC, SLC1A4, SLC1A5, SLC25A12, SLC25A15
Small molecules (23): (N(omega)-L-arginino)succinic acid; 2-oxoglutaric acid; ADP; ATP; L-alanine; L-arginine; L-aspartic acid; L-citrulline; L-glutamic acid; L-glutamine; L-ornithine; NAD(+); NADH; adenosine 5'-monophosphate; ammonia; carbamoyl phosphate; carbon dioxide; fumaric acid; oxaloacetic acid; phosphoric acid; pyruvic acid; urea; water